MNXR108786: R04282

Reaction: 3-(4-oxo-4,5-dihydro-1H-imidazol-5-yl)propanoic acid + H2O = H(+) + formyl-L-isoglutamine
Mass and charge balanced.
Compounds:
- 3-(4-oxo-4,5-dihydro-1H-imidazol-5-yl)propanoic acid (MNXM1372141; chebi:27384), C6H8N2O3, charge 0, SMILES O=C(O)CCC1NC=NC1=O
- H2O (WATER; mnx:WATER), H2O, charge 0, SMILES [H]O[H]
- H(+) (MNXM1; mnx:PROTON), H, charge 1, SMILES [H+]
- formyl-L-isoglutamine (MNXM5757; metacycM:FORMYL-ISOGLUTAMINE), C6H9N2O4, charge -1, SMILES NC(=O)[C@H](CCC(=O)[O-])NC=O

The same reaction in each source database:
- KEGG R04282: 4-Imidazolone-5-propanoate + H2O <=> Formylisoglutamine
- MetaCyc RXN-7587: 4-imidazolone-5-propanoate + H2O => formyl-L-isoglutamine
- ModelSEED rxn11596 (R04282): H2O + 4-Imidazolone-5-propanoate = Formylisoglutamine
